MNXR163766: (4R)-4,2'-dihydroxyisoflavan hydro-lyase (pterocarpan-forming)

Reaction: pterocarpan (MNXM160661) + H2O (WATER) = (4R)-4,2'-Dihydroxyisoflavan (MNXM814674)
Mass and charge balanced.
EC numbers: 4.2.1.139 (pterocarpan synthase)

The same reaction in each source database:
- KEGG R12307 ((4R)-4,2'-dihydroxyisoflavan hydro-lyase (pterocarpan-forming)): (4R)-4,2'-Dihydroxyisoflavan <=> Pterocarpan + H2O
